Curated chemical-gene interactions, Comparative Toxicogenomics Database
Organism: Mus musculus

The compound results in decreased expression of mRNA:
- Ccl2, Ccl7, Cxcl2, Icam1, Il6, Tnfaip6 (PMID 12374626)

The compound results in increased expression of mRNA:
- Xdh (PMID 12374626)

Compound: AEOL 10150 (MeSH C472668)
